Pathway: molybdopterin biosynthesis
Organism: Xanthomonas oryzae pv. oryzae (strain MAFF 311018)

Class: Cofactor biosynthesis

Member: Cyclic pyranopterin monophosphate synthase, gene moaC (XOO0961), UniProt Q2P6W1, EC 4.6.1.17
  (8S)-3',8-cyclo-7,8-dihydroguanosine 5'-triphosphate = cyclic pyranopterin phosphate + diphosphate [RHEA:49580]
  Evidence for the pathway: by sequence model
